YML133C (SGD:S000004602)
GO-CAM causal activity model. Organism: Saccharomyces cerevisiae S288C.

Annotated activities:
- YML133C has helicase activity [sequence similarity: PMID 9837911]
- YML133C has no recorded biological process [no data found: GO_REF:0000015]
Other statements:
- YML133C (located in mitochondrion) [high throughput direct assay: PMID 14576278]